AKR1A1 (aldo-keto reductase family 1, member A1 (aldehyde reductase))
Signalling relations curated in SPIKE. Organism: Homo sapiens.

Interacts with: CSMD1 (IP) [PMID 17353931]; ZNF253 (IP) [PMID 17353931]; IKBKE (IP) [PMID 17353931]; EXOSC4 (IP) [PMID 15231747, 16189514]; HLA-B (IP) [PMID 17353931]; DST (IP) [PMID 17353931]; ASCC2 (Y2H) [PMID 16169070]; PAX7 (IP) [PMID 17353931]; TRAF6 (IP) [PMID 17353931]